TRK 820
Mus musculus, Comparative Toxicogenomics Database, MeSH C111212

TRK 820 binds to protein:
- Oprd1, Oprm1 (PMID 22742909)

TRK 820 metabolite binds to protein:
- Oprd1, Oprm1 (PMID 22742909)
